One subsystem of Published model iRS1563, a genome-scale metabolic model of Zea mays: 8 reactions and 9 genes.
The model file names no subsystems; reactions are grouped by the subsystem or pathway that their identifiers have in BiGG, VMH, KEGG or MetaCyc, so a group may be only a fragment of its pathway.

- NAD+ + Cortisol => NADH + H+ + Cortisone in the cytoplasm. Cortisol:NAD+ 11-oxidoreductase, encoded by LOC100193689.
- NADP+ + Cortisol => NADPH + H+ + Cortisone in the cytoplasm. Cortisol:NADP+ 11-oxidoreductase, encoded by LOC100192910.
- NADPH + Oxygen + H+ + 3beta-Hydroxyandrost-5-en-17-one => H2O + NADP+ + 16alpha-Hydroxydehydroepiandrosterone in the cytoplasm. rxn02448, no gene assigned.
- NAD+ + Corticosterone => NADH + H+ + 11-Dehydrocorticosterone in the cytoplasm. Corticosterone:NAD+ 11-oxidoreductase, encoded by LOC100286050 or LOC100273196 or (LOC542261 and LOC100272913 and LOC100272913 and LOC100272913) or LOC542261 or LOC100273196.
- NADP+ + Corticosterone => NADPH + H+ + 11-Dehydrocorticosterone in the cytoplasm. Corticosterone:NADP+ 11-oxidoreductase, encoded by LOC100279513.
- NADP+ + 11beta-Hydroxyandrost-4-ene-3,17-dione => NADPH + H+ + Adrenosterone in the cytoplasm. 11beta-Hydroxyandrost-4-ene-3,17-dione:NADP+ 11-oxidoreductase, no gene assigned.
- S-Adenosyl-L-methionine + 2-Hydroxyestradiol-17beta => S-Adenosyl-L-homocysteine + 2-Methoxyestradiol-17beta in the cytoplasm. rxn03260, encoded by LOC100286018.
- NADP+ + Tetrahydrocorticosterone => NADPH + H+ + 3alpha,21-Dihydroxy-5beta-pregnane-11,20-dione in the cytoplasm. Tetrahydrocorticosterone:NADP+ 11-oxidoreductase, encoded by LOC100276040.

Genes: LOC100193689, LOC100192910, LOC100286050, LOC100273196, LOC542261, LOC100272913, LOC100279513, LOC100286018, LOC100276040

Subsystem: Steroid hormone biosynthesis